Relations of Homo sapiens EML1 in Comparative Toxicogenomics Database, through Pathway Commons
Gene-to-gene relations here were derived automatically, often by joining two papers through a shared chemical. They need not mean that one gene acts on the other.

EML1 has its expression controlled by TGFB1 [PMID 30165855].
EML1 has its state changed by AQP7 [PMID 11972053, 32406909]; AQP9 [PMID 11972053, 19341753, 32406909]; AS3MT [PMID 28537708, 32406909]; CTSL [PMID 23968587, 32406909]; GSTO1 [PMID 16930657, 32406909]; PNP [PMID 12928150, 19248796, 32406909]; SLCO1B1 [PMID 16479312, 32406909].
EML1 is affected by 17beta-estradiol [PMID 30165855]; 17beta-hydroxy-5alpha-androstan-3-one [PMID 29581250]; 2,2',4,4'-Tetrabromodiphenyl ether [PMID 31675489]; 2,4,6-tribromophenol [PMID 31675489]; 2,4-dibromophenyl 2,4,6-tribromophenyl ether [PMID 31675489]; 2-palmitoylglycerol [PMID 37199045]; FR900359 [PMID 37730182]; Lactic Acid [PMID 30851411]; acrolein [PMID 32699268, 32845096]; acrylamide [PMID 32763439]; aflatoxin B1 [PMID 21641981, 22100608]; all-trans-retinoic acid [PMID 21934132]; alpha-pinene [PMID 32699268]; aristolochic acid A [PMID 33212167]; arsenite(3-) [PMID 32406909]; benzo[a]pyrene [PMID 27901495]; bisphenol A [PMID 31601247]; cadmium atom [PMID 35301059]; cisplatin [PMID 27392435]; cobalt dichloride [PMID 19320972]; copper(II) sulfate [PMID 19549813]; decabromodiphenyl ether [PMID 31675489]; doxorubicin [PMID 29803840]; fulvestrant [PMID 31601247]; ivermectin [PMID 32959892].
EML1 is affected by methylmercury chloride [PMID 23179753]; nickel sulfate [PMID 22714537]; ozone [PMID 32699268, 32845096]; paracetamol [PMID 29067470]; potassium chromate [PMID 22714537]; sodium arsenite [PMID 22714537]; sunitinib [PMID 31533062]; temozolomide [PMID 31758290]; tert-butyl hydroperoxide [PMID 15336504]; valproic acid [PMID 23179753, 24935251, 25979313, 27188386]; volatile organic compound [PMID 32699268].
EML1 is in a complex with G3BP1.